ELL2P1 (Homo sapiens): relations recorded in Comparative Toxicogenomics Database

ELL2P1 is affected by S-(1,2-dichlorovinyl)-L-cysteine [PMID 35811015]; lipopolysaccharide [PMID 35811015].